Target: SH3PXD2A
Organism: Homo sapiens
Identifier: Q5TCZ1
Protein name: SH3 and PX domain-containing protein 2A

Regulation collected from pathway and interaction resources:
SRC (Proto-oncogene tyrosine-protein kinase Src) activates SH3PXD2A [HPRD, PhosphoPoint, REACH, RLIMS-P, SIGNOR, Sparser; PMID 9687503, 19596797, 24174371, 31999741, 20943948]
ATM (Serine-protein kinase ATM) acts on SH3PXD2A [SPIKE; PMID 17525332]
ATR (Serine/threonine-protein kinase ATR) acts on SH3PXD2A [SPIKE; PMID 18077418]
AR (Androgen receptor) regulates transcription of SH3PXD2A [HTRIdb; PMID 20610535]
hsa-miR-155-5p targets the mRNA of SH3PXD2A [miRTarBase; PMID 22797699]
hsa-miR-24-3p targets the mRNA of SH3PXD2A [miRTarBase; PMID 23071155]
Binding partners, no direction known: ADAM15 [DOMINO, HINT, HPRD, InnateDB, IntAct, Lit-BM-17, SPIKE; PMID 16374509, 25825872, 18296648]; PAK2 [DOMINO, HPRD, SPIKE; PMID 16374509]; SOS1 [IntAct, Lit-BM-17; PMID 19464300]

Intercellular roles and location: intracellular